MNXR200230: reaction in the MetaNetX namespace

Reaction: S. cerevisiae mannan fragment with 6-phospho-alpha(1,2)-mannosyl side branch + H2O = S. cerevisiae mannan fragment with alpha(1,2)-mannosyl side branch + phosphate
Not balanced or not checked.
EC numbers: 3.1.3

The same reaction in each source database:
- MetaCyc RXN-23720: S. cerevisiae mannan fragment with 6-phospho-alpha(1,2)-mannosyl side branch + H2O => S. cerevisiae mannan fragment with alpha(1,2)-mannosyl side branch + phosphate + H+
